DTTP biosynthesis in Leifsonia xyli subsp. xyli (strain CTCB07)

Class: Pyrimidine metabolism

Member: Thymidylate synthase, gene thyA (Lxx09930), UniProt Q6AFI0, EC 2.1.1.45
  dUMP + (6R)-5,10-methylene-5,6,7,8-tetrahydrofolate = 7,8-dihydrofolate + dTMP [RHEA:12104]
  Location: Cytoplasm
  Function: Catalyzes the reductive methylation of 2'-deoxyuridine-5'-monophosphate (dUMP) to 2'-deoxythymidine-5'-monophosphate (dTMP) while utilizing 5,10-methylenetetrahydrofolate (mTHF) as the methyl donor and reductant in the reaction, yielding dihydrofolate (DHF) as a by-product. This enzymatic reaction provides an intracellular de novo source of dTMP, an essential precursor for DNA biosynthesis.
  Evidence for the pathway: by sequence model
